CDH5 (Homo sapiens): relations recorded in Comparative Toxicogenomics Database
Gene-to-gene relations here were derived automatically, often by joining two papers through a shared chemical. They need not mean that one gene acts on the other.

CDH5 has its expression controlled by CTNNB1 [PMID 33131013]; ETV2; GATA2; HIF1A [PMID 31953908]; HRH1 [PMID 32061592]; MIR141; NOG [PMID 27188386]; NOTCH1 [PMID 33159583]; PLAT; SENP1 [PMID 31953908]; YWHAH [PMID 33131013].
CDH5 has its state changed by AKR1C3 [PMID 21910479, 24211779]; AKR7A2 [PMID 21910479, 24211779]; ALB [PMID 11961005, 24211779]; ALOX5 [PMID 10698703, 24211779]; AOC3 [PMID 16081681, 24211779]; APP [PMID 12192006, 24211779, 24276282]; ATP7A [PMID 24211779, 29058724]; CAT [PMID 7491977, 9825118, 11297530, 11641398, 18930813, 19231354 and 7 more]; CSF2 [PMID 24211779, 37871686]; CYP1A1 [PMID 24211779, 25061110]; CYP1A2 [PMID 24211779, 25061110]; CYP2C9 [PMID 24211779, 25061110]; CYP2D6 [PMID 24211779, 25061110]; CYP2E1 [PMID 24211779, 25061110]; CYP3A4 [PMID 24211779, 25061110]; CYP4A11 [PMID 24211779, 25061110]; DCXR [PMID 24211779, 28595002]; GPX1 [PMID 8824885, 24211779]; HRAS [PMID 24211779]; HTN3 [PMID 18975018, 24211779]; IAPP [PMID 23793354, 24211779]; IFNG [PMID 24211779, 24518246]; IGF1 [PMID 22843358, 24211779]; IL13 [PMID 24211779, 24518246]; IL1B [PMID 10802230, 24211779].
CDH5 has its state changed by INS [PMID 22031853, 24211779]; NQO1 [PMID 9343371, 15044633, 24211779]; PLAT [PMID 23876515]; POR [PMID 20561902, 21215309, 24211779, 25061110, 27558805, 29058724]; PRDX1 [PMID 24211779]; PRKCD [PMID 24211779, 25523949]; PRNP [PMID 17112476, 24211779]; SIRT6 [PMID 24211779, 36356655]; SLC45A4 [PMID 24211779, 29058724]; SNCA [PMID 24211779]; SOD1 [PMID 8824885, 24211779]; SOD2 [PMID 10464329, 11297530, 12538496, 16162655, 16910777, 18930813 and 5 more]; TNF [PMID 7534305, 9374527, 10802230, 12723939, 19608869, 20978231 and 1 more]; VEGFA [PMID 24211779, 31162603].
CDH5 is affected by 17beta-estradiol [PMID 17404688]; 2-(2-amino-3-methoxyphenyl)chromen-4-one [PMID 28842382]; 27-Hydroxycholesterol [PMID 33131013]; 4,4'-sulfonyldiphenol [PMID 31601247]; 5-fluorouracil [PMID 31404653]; Aflatoxin B2 alpha [PMID 30157460]; Arsenic Trioxide [PMID 31274337]; Glucose [PMID 31655124]; N(alpha)-methyl-L-tryptophan [PMID 31054353]; N-Acetylleucyl-leucyl-methioninal [PMID 31274337]; N-acetyl-L-cysteine [PMID 33131013]; Resveratrol [PMID 14573751, 22314268]; SB 203580 [PMID 28842382]; aflatoxin B1 [PMID 27153756]; all-trans-retinoic acid [PMID 23830798]; anthra[1,9-cd]pyrazol-6(2H)-one [PMID 28842382]; aripiprazole [PMID 31476115]; benzo[a]pyrene [PMID 27901495, 31404653]; chlorpyrifos [PMID 31404653]; cobalt dichloride [PMID 19320972]; columbamine [PMID 23124089]; cortisol [PMID 25763180]; diazinon [PMID 22964155]; digitonin [PMID 31404653]; dioxygen [PMID 31953908].
CDH5 is affected by dorsomorphin [PMID 27188386]; doxorubicin [PMID 29803840]; ethanol [PMID 22331491]; hydrogen peroxide [PMID 24211779]; isotretinoin [PMID 18769122]; jaspamide [PMID 22331491]; kaempferol [PMID 36243145]; lipopolysaccharide [PMID 29128401, 36243145]; lycorine [PMID 23376478]; mercury dichloride [PMID 31404653]; methyllycaconitine [PMID 28842382]; ozone [PMID 31476115]; perfluorododecanoic acid [PMID 33677611]; perfluoroheptanoic acid [PMID 33677611]; perfluorohexanesulfonic acid [PMID 33677611]; perfluorooctane-1-sulfonic acid [PMID 33677611]; perfluorooctanesulfonamide [PMID 33677611]; permethrin [PMID 36167171]; phenylmercury acetate [PMID 27188386]; phorbol 13-acetate 12-myristate [PMID 24211779]; procaine [PMID 32061592]; progesterone [PMID 17404688]; sodium arsenite [PMID 17879257, 19615344, 25879800, 29361514, 34032870]; sulforaphane [PMID 31838189]; talmapimod [PMID 33131013].
CDH5 is affected by titanium dioxide [PMID 23825117]; triclosan [PMID 30510588]; tris(2-butoxyethyl) phosphate [PMID 29024780]; valproic acid [PMID 24896083, 26272509, 27188386, 28001369]; varenicline [PMID 28842382].
CDH5 is in a complex with CTNNB1 [PMID 17057644, 18662404]; KDR [PMID 18662404, 25800053].